# Sphingolipid pathway (C18:0 N-acyl substituent) (Sphpathway18)

LIPID MAPS Pathway Editor map (mouse macrophage lipidomics).

Serine + Palmitoyl-CoA => 3-keto-sphinganine; enzyme: Sptlc1/Sptlc2
3-keto-sphinganine => Sphinganine + (unlabelled junction in the map); enzyme: Fvt1
Sphinganine => Sphinganine-P; enzyme: Sphk1/Sphk2
Sphinganine-P => hexadecanal + Ethanolamine-P; enzyme: Sgpl1
C18DH Cer => DH Ceramide-P; enzyme: Cerk
C18DH Cer => C18DH Sphingomyelin; enzyme: Tmem23
C18DH Cer => C18DH GlcCer; enzyme: Ugcg
C18DH Cer => DH Gal Ceramide; enzyme: Ugt8a
C18DH Cer => C18 Cer; enzyme: Degs1/Degs2
C18 Cer => C18 Sphingomyelin; enzyme: Tmem23
C18 Cer => C18 CerP; enzyme: Cerk
C18 Cer + Ugt8a + Ugt8a => Gal Ceramide
C18 Cer => C18 GlcCer; enzyme: Ugcg
C18DH Sphingomyelin => C18DH Cer; enzyme: Smpd1
C18 Sphingomyelin => C18 Cer; enzyme: Smpd1
Sphingosine => C18 Cer; enzyme: Asah1
Sphingosine-P => hexadecanal + Ethanolamine-P; enzyme: Sgpl1
Sphingosine => Sphingosine-P; enzyme: Sphk1/Sphk2
Sphingosine-P => Sphingosine; enzyme: Ppap2a/Ppap2b/Ppap2c
(unlabelled junction in the map) => C18DH Cer; enzyme: Lass1, Lass4
(unlabelled junction in the map) => (unlabelled junction in the map)